Pathway: phospholipid metabolism
Organism: Cellvibrio japonicus (strain Ueda107) (Pseudomonas fluorescens subsp. cellulosa)

Class: Lipid metabolism

Member: Phosphate acyltransferase, gene plsX (CJA_1674), UniProt B3PEU9, EC 2.3.1.274
  a fatty acyl-[ACP] + phosphate = an acyl phosphate + holo-[ACP] [RHEA:42292]
  Location: Cytoplasm
  Function: Catalyzes the reversible formation of acyl-phosphate (acyl-PO(4)) from acyl-[acyl-carrier-protein] (acyl-ACP). This enzyme utilizes acyl-ACP as fatty acyl donor, but not acyl-CoA.
  Evidence for the pathway: by sequence model
